general secretion pathway protein F
KEGG ortholog K02455
Symbol: gspF

Pathways
Bacterial secretion system (map03070)
Biofilm formation - Vibrio cholerae (map05111)

Functional classification
KEGG Orthology (KO) > Brite Hierarchies > Protein families: signaling and cellular processes > Secretion system
Secretion system > Type II secretion system > General secretion pathway protein

Genes in model organisms
Escherichia coli K-12 MG1655: gspF
Pseudomonas aeruginosa PAO1: PA0687, PA2676, xcpS

Cross-references
COG: COG1459
TC: 3.A.15

References
Reeves PJ et al. Molecular cloning and characterization of 13 out genes from Erwinia carotovora subspecies carotovora: genes encoding members of a general secretion pathway (GSP) widespread in gram-negative bacteria. Mol Microbiol 8:443-56 (1993) PMID:8326859
